Organism: Escherichia coli K-12 MG1655
Source: EcoCyc 27.1

Steps:
1. 2-oxoglutarate + 4-aminobutanoate <=> L-glutamate + succinate semialdehyde (EC 2.6.1.19)
   enzyme: 4-aminobutyrate transaminase, encoded by gabT (b2662); cofactors: pyridoxal 5'-phosphate; inhibited by N-ethylmaleimide, carboxymethoxylamine, hydroxylamine, Hg2+, 5,5'-dithio-bis-2-nitrobenzoate, gabaculine, phenylhydrazine; Km 4-aminobutanoate 197 µM, 4-aminobutanoate 5800 µM, 2-oxoglutarate 1070 µM; evidence: experimental, PMID 4552985, 374339, 2178550, 2178553, 2254272, 2188954, 15723541, 30498244. Note: The enzyme was assayed in a coupled reaction together with GabD [PMID 30498244].
   enzyme: 4-aminobutyrate aminotransferase, encoded by puuE (b1302); cofactors: pyridoxal 5'-phosphate; Km L-glutamate 18000 µM, 4-aminobutanoate 390 µM, N-acetyl-L-ornithine 11600 µM, succinate semialdehyde 57.7 µM, 4-aminobutanoate 1570 µM, 2-oxoglutarate 5100 µM; kcat succinate semialdehyde 8.56 /s, 4-aminobutanoate 39.5 /s; evidence: experimental, PMID 15590624, 20639325, 30498244. Note: The enzyme was assayed in a coupled reaction together with Sad [PMID 30498244].
2. succinate semialdehyde + NADP+ + H2O => succinate + NADPH + 2 H+ (EC 1.2.1.79)
   enzyme: succinate semialdehyde dehydrogenase (NADP+), encoded by gabD (b2661); inhibited by 3-methylbenzaldehyde (competitive); Km succinate semialdehyde 16.94 µM, succinate semialdehyde 7.8 µM, NADP+ 44.6 µM, NADP+ 550 µM, NADP+ 40.2 µM, succinate semialdehyde 10.1 µM; evidence: experimental, PMID 7004491, 374339, 7009588, 4552985, 18474219, 20174634, 20060383. Note: Specificity for NADP+ has been mentioned (data not shown) [PMID 2254272]. Later, it was shown that NAD+ can also act as a cosubstrate, albeit achieving 20-fold lower reaction rates than NADP+ [PMID 18474219]. The enzyme also oxidizes some long chain linear alkanals and aromatic aldehydes [PMID 18474219].
3. H2O + NAD+ + succinate semialdehyde => 2 H+ + NADH + succinate (EC 1.2.1.24)
   enzyme: succinate semialdehyde dehydrogenase (NAD+), encoded by sad (b1525); Km succinate semialdehyde 46.8 µM, NAD+ 37.5 µM; evidence: computational, experimental, PMID 16507154, 17873044, 7009588, 7004491, 20639325, 30498244. Note: The enzyme was first purified from E. coli B [PMID 7011797].  Enzymatic activity is slightly higher with NAD than NADP [PMID 17873044].  The enzyme was assayed in a coupled reaction together with PuuE [PMID 30498244].
   enzyme: succinate-semialdehyde dehydrogenase (NAD+), encoded by puuC (b1300); evidence: experimental, PMID 22636776
   follows step 1

Genes (5): gabT, puuE, gabD, sad, puuC

Pathway name: superpathway of 4-aminobutanoate degradation

Identifier: 4AMINOBUTMETAB-PWY
Synonyms: γ-amino-butyrate shunt; GABA degradation
Pathway class: 4-Aminobutyrate Degradation
Part of: superpathway of L-arginine, putrescine, and 4-aminobutanoate degradation
Sub-pathways: 4-aminobutanoate degradation II; 4-aminobutanoate degradation I
Linked pathways: succinate -> TCA cycle I (prokaryotic); 4-aminobutanoate -> putrescine degradation II -> 4-aminobutanoate:H+ symporter -> putrescine degradation I
Evidence: experimental
References: PMID 22636776

Summary:
4-aminobutyrate (or γ-aminobutyrate, GABA) is present in the environment as a product of plant and animal tissue decay. In many bacteria, GABA can be synthesized as an intermediate in the degradation of putrescine (see Putrescine Degradation). E. coli K-12 can utilize GABA as the sole source of nitrogen with a slow generation time of approximately 400 minutes [PMID 12446648]. It was initially reported that E. coli K-12 can not utilize GABA as the sole source of either nitrogen or carbon; mutants that have gained both abilities can be isolated [PMID 4550821] and may affect regulation. 

The first reaction of this pathway, the transfer of the amino group from GABA to 2-ketoglutarate, forming glutamate and succinate semialdehyde, can be catalyzed by two independently expressed 4-aminobutyrate aminotransferases. Succinate semialdehyde is a toxic intermediate; two dehydrogenases with differing cosubstrate requirements catalyze its detoxification by dehydrogenation to succinate.

Mutants in the gab operon are still able to grow on putrescine due to the presence of the alternative putrescine degradation pathway (putrescine degradation II) which includes the alternative 4-aminobutyrate aminotransferase PuuE.

While all tested nitrogen sources induce this pathway, it does not contribute to the catabolism of any other nitrogen source but GABA [PMID 12446648]. The authors speculate that the main purpose of this pathway is to keep putrescine concentrations in check during nitrogen-limited growth [PMID 12446648]. Regulation of expression of the gab enzymes in this pathway is complex and may involve post-transcriptional control mechanisms [PMID 14731280].

Review: Reitzer, L., Catabolism of Amino Acids and Related Compounds, EcoSal Module 3.4.7
